# Solabegron hydrochloride (USAN)
KEGG drug D05879

## Properties
  Formula: C23H23ClN2O3. HCl
  Exact mass: 446.1164
  Mol weight: 447.35

## Efficacy
  Antidiabetic, Overactive bladder agent, beta3-Adrenergic receptor agonist
  Antidiabetic [beta adrenoreceptor agonist]

## Targets
  beta3-adrenergic receptor agonist

## Pathways of the targets
  Neuroactive ligand-receptor interaction (hsa04080)

## Interactions
  Drug interaction

## Class
  Cardiovascular agent
  DG01456 Adrenergic receptor agonist
  DG01455 beta-Adrenergic receptor agonist
  DG01453 beta3-Adrenergic receptor agonist

## Cross-references
  CAS:
  451470-34-1
  PubChem:
  LigandBox:
